Type: peptide

Targets:
- Peptide transporter 1 [SLC15A1] (human; PMID 32622809)
- Peptide transporter 2 [SLC15A2] (human; PMID 32622809)

Ligand: (3,5)-[19F]2-Phe-ψ-Ala